Candidate Homo sapiens genes, from OCR of the figure and alias matching: FGF2, BDNF, SIRT3, SIRT1, MTOR

Caption: Intermittent metabolic switching (IMS) involves repeating time periods of a bioenergetic challenge (fasting and/or exercise) when the metabolic switch is on (that is, liver glycogen stores are depleted and ketones are produced) and recovery periods (eating, resting and sleeping) when the metabolic switch is off. When the metabolic switch is on, levels of circulating ketones, ghrelin and myokines are elevated, whereas levels of glucose, leptin, insulin and pro-inflammatory cytokines are maintained at low levels. Adaptive responses of neurons to fasting and exercise include utilization of ketones as an energy substrate; increased expression of brain-derived neurotrophic factor (BDNF) and fibroblast growth factor 2 (FGF2); activation of the transcription factors cAMP-responsive element-binding protein (CREB) and peroxisome proliferator-activated receptor γ coactivator 1α (PGC1α), which induce the expression of genes involved in synaptic plasticity, neurogenesis and mitochondrial biogenesis; and upregulation of autophagy and DNA repair pathways. During the bioenergetic challenge, activity of the mammalian target of rapamycin (mTOR; also known as serine/threonine-protein kinase mTOR (MTOR) and mechanistic target of rapamycin) pathway and global protein synthesis are reduced in neurons, and levels of pro-inflammatory cytokines in the brain are reduced. Collectively, the pathways activated when the metabolic switch is on enhance neuronal stress resistance and bolster repair and recycling of damaged molecules. When the metabolic switch is off, circulating levels of glucose, leptin, insulin and pro-inflammatory cytokines increase, whereas levels of ketones, ghrelin and myokines decrease. In brain cells, the mTOR pathway is active, protein synthesis increases and mitochondrial biogenesis occurs during the recovery period. The activation state of neurotrophic signalling and adaptive cellular stress-response pathways may decrease when the metabolic switch is off. Cycles of IMS may optimize brain health by promoting synaptic plasticity and neurogenesis, improving cognition, mood, motor performance and autonomic nervous system (ANS) function and bolstering resistance of neurons to injury and neurodegenerative disease. SIRT, NAD-dependent protein deacetylase sirtuin.
Paper: Intermittent metabolic switching, neuroplasticity and brain health. Mark P. Mattson, et al. Nat Rev Neurosci. ;19(2):63-80. PMC5913738, F3
Pathway figure: Intermittent metabolic switching, neuroplasticity and brain health
